EIF1: pathway-derived functional interactions
Reactome functional interaction network. Organism: Homo sapiens.

EIF1 is functionally linked, without direction, to [predicted, same reaction] EIF3A, EIF4A1.
EIF1 is functionally linked, without direction, to [same reaction] AAG1, EIF2S1, EIF2S2, EIF2S3B, EIF4E.